Regulon: AnsR regulon
Organism: Rhodococcus sp. RHA1
Source: RegPrecise 3
Regulator type: Transcription factor
Size: 4 genes in 2 operons
Method: comparative genomics reconstruction; positions are relative to the first gene's start codon
Biological process: Aspartate utilization; Asparagine degradation
Regulator family: GntR/Others
Regulator locus tag: RHA1_ro04454
Regulog: AnsR - Nocardiaceae

Regulated operons:
Operon aspA-RHA1_ro04452-ansA
  Sites: AGCTGTCTGACAGGT at -239 (score 5.9); ACCTGTCTGACAGCC at -132 (score 5.7)
  aspA (RHA1_ro04453): Aspartate ammonia-lyase (EC 4.3.1.1)
  RHA1_ro04452: L-asparagine permease
  ansA (RHA1_ro04451): L-asparaginase (EC 3.5.1.1)
Operon ansR
  Sites: GGCTGTCAGACAGGT at -67 (score 5.7); ACCTGTCAGACAGCT at 40 (score 5.9)
  ansR (RHA1_ro04454): L-asparagine operon repressor, GntR family
